Viridiplantae: enzymatic reactions outside pathways, EC 1.20

Source: PlantCyc

Reactions:
- arsenate + glutathione + a reduced glutaredoxin + 2 H+ => arsenous acid + a [glutaredoxin]-glutathione disulfide + H2O (EC 1.20.4.1; RXN-982)
   enzyme: arsenate reductase [Chlamydomonas reinhardtii], encoded by CrACR2.1; evidence: PMID 22125913. Note: The Chlamydomonas ACR2.1 gene was shown to functionally complement an arsenate-sensitive E. coli strain WC3110, deficient in arsenate reductase.
